Target: LAMA5
Organism: Homo sapiens
Identifier: O15230
Protein name: Laminin subunit alpha-5

Regulation collected from pathway and interaction resources:
Signalling regulators without a cited paper, each activates LAMA5: CASP3, CASP7, EGF, EGFR, PRKCA [Wang]
AR (Androgen receptor) regulates transcription of LAMA5 [HTRIdb; PMID 20610535]
E2F4 (Transcription factor E2F4) regulates transcription of LAMA5 [HTRIdb; PMID 17531812]
ZNF263 (Zinc finger protein 263) regulates transcription of LAMA5 [PAZAR, ReMap, DoRothEA confidence B; PMID 19887448]
Binding partners, no direction known: ATF7IP [HPRD, SPIKE; PMID 15231748]; BTBD10 [HPRD, SPIKE; PMID 16169070, 17145710]; FBLN2 [HPRD, SPIKE; PMID 9006922, 16713569]; LAMA5 [HINT, NetPath; PMID 28879238, 10671376, 11733063]; LAMB1 [HINT, NetPath, Wang; PMID 28879238, 34188035, 11733063]; LAMB2 [NetPath, Wang; PMID 10671376]; LAMC1 [HINT, HPRD, NetPath, Wang; PMID 28879238, 34188035, 11133776, 10671376, 11733063]; SMAD2 [HPRD, SPIKE; PMID 15231748]

Intercellular roles and location: adhesion, ecm, extracellular, intracellular, ligand, matrix adhesion, receptor, secreted
NetPath pathways: Alpha6 Beta4 Integrin